MNXR106701: cis-1,2-dihydrobenzene-1,2-diol:NAD+ oxidoreductase

Reaction: NADH + H(+) + catechol = cis-1,2-dihydrobenzene-1,2-diol + NAD(+)
Mass and charge balanced.
Compounds:
- NADH (MNXM10; chebi:57945), C21H27N7O14P2, charge -2, SMILES NC(=O)C1=CN([C@@H]2O[C@H](COP(=O)([O-])OP(=O)([O-])OC[C@H]3O[C@@H](N4C=NC5=C4N=CN=C5N)[C@H](O)[C@@H]3O)[C@@H](O)[C@H]2O)C=CC1
- H(+) (MNXM1; mnx:PROTON), H, charge 1, SMILES [H+]
- catechol (MNXM731896; chebi:18135), C6H6O2, charge 0, SMILES OC1=CC=CC=C1O
- cis-1,2-dihydrobenzene-1,2-diol (MNXM1731; chebi:16190), C6H8O2, charge 0, SMILES O[C@@H]1C=CC=C[C@@H]1O
- NAD(+) (MNXM8; chebi:57540), C21H26N7O14P2, charge -1, SMILES NC(=O)C1=CC=C[N+]([C@@H]2O[C@H](COP(=O)([O-])OP(=O)([O-])OC[C@H]3O[C@@H](N4C=NC5=C4N=CN=C5N)[C@H](O)[C@@H]3O)[C@@H](O)[C@H]2O)=C1
EC numbers: 1.3.1.19 (cis-1,2-dihydrobenzene-1,2-diol dehydrogenase)

The same reaction in each source database:
- KEGG R00812 (cis-1,2-dihydrobenzene-1,2-diol:NAD+ oxidoreductase): cis-1,2-Dihydrobenzene-1,2-diol + NAD+ <=> Catechol + NADH + H+
- MetaCyc 1.3.1.19-RXN: (1R,2S)-cyclohexa-3,5-diene-1,2-diol + NAD+ => catechol + NADH + H+
- Rhea 15457: cis-1,2-dihydrobenzene-1,2-diol + NAD(+) = catechol + NADH + H(+)
- ModelSEED rxn00583 (cis-1,2-dihydrobenzene-1,2-diol:NAD+ oxidoreductase; R00812; cis-1,2-dihydrobenzene-1,2-diol dehydrogenase; cis-1,2-dihydrocyclohexa-3,5-diene (nicotinamide adenine dinucleotide) oxidoreductase,; cis-benzene glycol dehydrogenase): NAD + cis-Benzeneglycol = NADH + H+ + Catechol
